The proposed model for production of IFNB in response to extracellular dsRNA
Interferon β (IFN-β) Production during the Double-stranded RNA (dsRNA) Response in Hepatocytes Involves Coordinated and Feedforward Signaling through Toll-like Receptor 3 (TLR3), RNA-dependent Protein Kinase (PKR), Inducible Nitric Oxide Synthase (iNOS), and Src Protein. Liyong Zhang, et al. J Biol Chem. 2016 Jul 15;291(29):15093-15107. PMC4946926, F10

Schematic of the proposed model for production of IFN-β in response to extracellular dsRNA. In this figure, we incorporate our new findings into a diagram that depicts known pathways for the sensing of extracellular dsRNA. Uptake of dsRNA engages signaling through specific dsDNA receptors, including TLR3, PKR, and RIG-I (). In this study, we show that iNOS, PKR, Src, and PKGIβ are all up-regulated at the protein level early after dsRNA addition. We have shown previously that ADAR1 is also rapidly up-regulated and suppresses dsDNA sensing through the RIG-I pathway (). We now show that TLR3/Trif and PKR act together to up-regulate iNOS and Src to promote TLR3-Tyr(P)759 and IFN-β production. PKR plays a dominant role in the up-regulation of both iNOS and Src, and we propose both TLR3-dependent and -independent roles for PKR based on our findings. iNOS expression is promoted by a feedforward mechanism that depends on cGMP/PKG.

Text mining of the figure suggests these Mus musculus genes: Tlr3, Src, Traf3, Traf6, Tbk1, Il6, Ifna
